# phenolic phosphate synthase
EC 2.7.9.7
Class: Transferases > Transferring phosphorus-containing groups > Phosphotransferases with paired acceptors
Systematic name: ATP:polyphenol, water phosphotransferase
Also called: polyphenol water dikinase; polyphenol phosphotransferase; flavonoid phosphate synthetase; benzopyrone phosphate synthetase; PPS; phenolic phosphate synthetase; fpsC (gene name); yvkC (gene name)

Reaction
(1) genistein + ATP + H2O = genistein 7-O-phosphate + AMP + phosphate
(2) genistein + ATP + H2O = genistein 4'-O-phosphate + AMP + phosphate

Reactions in KEGG
Genistein + ATP + H2O <=> Genistein 7-O-phosphate + AMP + Orthophosphate (R13681)
Genistein + ATP + H2O <=> Genistein 4'-O-phosphate + AMP + Orthophosphate (R13682)

Substrates
genistein; ATP; H2O

Products
genistein 7-O-phosphate; AMP; phosphate; genistein 4'-O-phosphate

Pathways
Degradation of flavonoids (ec00946)

Comment
The enzyme, characterized from the bacterium Bacillus subtilis, is a promiscuous phosphotransferase that catalyses mono-O-phosphorylation of a broad spectrum of phenolic and polyphenolic substrates, including flavonoid classes such as isoflavones, flavones, flavonols, flavanones, and flavonolignans, as well as structurally varied scaffolds like stilbenoids, curcuminoids, chalcones, anthraquinones, coumestans, and coumarins. The reaction is carried out by a ping-pong mechanism involving transient autophosphorylation of a histidine residue. Polyphenols are usually phosphorylated at different sites, producing a mixture of mono-phosphorylated products.

Orthologs
phenolic phosphate synthase (fpsC, K29106)

History
EC 2.7.9.7 created 2026

References
Hsu C et al. Discovery of a novel phosphotransferase from Bacillus subtilis that phosphorylates a broad spectrum of flavonoids. Food Chem 400:134001 (2023) PMID:36084586
Hsu C et al. Molecular insights into a promiscuous dikinase catalyzing monophosphorylation of structurally diverse natural polyphenols. ACS Catalysis 15:13179-13191 (2025)
